# Follitropin subunit beta (FSHB, UniProt P01225)

Organism: Homo sapiens

## Regulation
Cyclic AMP-dependent transcription factor ATF-4 activates (+) Follitropin subunit beta
Transcription factor AP-1 activates (+) Follitropin subunit beta
Early growth response protein 1 activates (+) Follitropin subunit beta
ETS domain-containing protein Elk-1 activates (+) Follitropin subunit beta
[Cyclic AMP-dependent transcription factor ATF-4:Phosphate] activates (+) Follitropin subunit beta
[Phosphate:Early growth response protein 1:ELK1] activates (+) Follitropin subunit beta
[Phosphate:Transcription factor AP-1] activates (+) Follitropin subunit beta